HDR-mediated genome editing
Genome editing for blood disorders: state of the art and recent advances. Marianna Romito, et al. Emerg Top Life Sci. 2019 May 31;3(3):289-299. PMC7288986, Figure 1

HDR is a cellular pathway that can be exploited to modify genomic sequences via site-specific gene correction of mutations (green box) or insertion of a correct gene (orange box). Mutations in the β-globin locus cause SCD and/or β-thalassemia. Abnormal β-globin (βs phenotype) is caused by an A-to-T point mutation; therefore, site-specific correction of the mutation could revert the disease phenotype. The same holds true for some forms of CGD, where the presence of mutation hotspots in the CYBB and NFC1A genes make this disease amenable to site-specific correction through gene editing. β-globin loss (β0 phenotype) in β-thalassemia or absence of the common gamma chain of IL-2 receptor in SCID-X1 is caused by mutations scattered around the respective genes. Healthy phenotypes in β-thalassemia (red box) or SCID-X1 (orange box) patients can be reconstituted via insertion of a correct gene in its own endogenous locus or in a ‘safe harbour’ genomic region.

Candidate Homo sapiens genes, from OCR of the figure and alias matching: NCF1, CYBB, IL2RG
